Pathway figure: Pancreatic intestinal lung pathway in acute pancreatitis
Paper: Quercetin as a therapeutic agent for acute pancreatitis: a comprehensive review of antioxidant, anti-inflammatory, and immunomodulatory mechanisms. Zeyi Jiang, et al. Front Pharmacol. 2025;16(NA). PMC12066262, F1
Automatic matches of the figure's words to Homo sapiens gene names (unchecked): TNF, IL6, IL10

Caption: The role of pancreatic intestinal lung pathway in acute pancreatitis. This figure illustrates the progression of acute pancreatitis (AP), beginning with localized inflammation in the pancreas. Digestive enzymes become trapped in acinar cells, leading to oxidative stress, which subsequently triggers the release of inflammatory molecules such as tumor necrosis factor-alpha (TNF-α) and interleukin-6 (IL-6), exacerbating tissue damage. As inflammation spreads, bacteria and endotoxins are transported from the pancreas into the bloodstream and lungs, further amplifying the damage and potentially leading to complications such as acute lung injury (ALI) or acute respiratory distress syndrome (ARDS). Moreover, inflammatory mediators stimulate macrophages to differentiate into the pro-inflammatory M1 phenotype, which exacerbates the inflammatory response. The figure underscores the interconnectedness of the pancreas, intestines, and lungs in the pathogenesis of AP, illustrating how the systemic inflammatory response unfolds
